dissimilatory sulfate reduction II (to thiosulfate)

Source: MetaCyc pathway diagram

Processes:
1. 4 H+ + 3 sulfite + A(H2) <=> A + 3 H2O + trithionate
   catalysed by: dissimilatory sulfite reductase (DsrA, DsrB)
2. trithionate + A(H2) => sulfite + H+ + thiosulfate + A
   catalysed by: thiosulfate-forming enzyme
3. 2 A + thiosulfate + 3 H2O => 2 A(H2) + sulfite + 3 H+
   catalysed by: dissimilatory sulfite reductase (DsrA, DsrB)
4. sulfate + ATP + H+ <=> APS + diphosphate
   catalysed by: Met3 (needs or is activated by Mg2+) (inhibited by hydrogen sulfide, APS, AMP); Sat; APS3; sulfate adenylyltransferase; ATP sulfurylase [chloroplast]; sulfate adenylyltransferase (CysD, CysN); APS4; 3'-phosphoadenosine 5'-phosphosulfate synthase 1; assimilatory sulfate adenylyltransferase (CysD, CysN); 3'-phosphoadenosine 5'-phosphosulfate synthase 2; sulfate adenylyltransferase (CysN, CysD)
5. APS + A(H2) <=> 2 H+ + A + sulfite + AMP
   catalysed by: APS reductase (AprB, AprA); adenylylsulfate reductase; adenylylsulfate reductase (adenylylsulfate reductase β subunit, adenylylsulfate reductase α subunit); adenylylsulfate reductase (adenylylsulfate reductase α subunit, adenylylsulfate reductase β subunit, adenylylsulfate reductase α subunit); adenylylsulfate reductase (AprB, AprA); dissimilatory adenylyl-sulfate reductase (AprM, AprA, AprB)

Identifier: P224-PWY
